Organism: Salmonella paratyphi B (strain ATCC BAA-1250 / SPB7)

Member: Bifunctional protein FolD, gene folD (SPAB_03022), UniProt A9MW26, EC 1.5.1.5, 3.5.4.9
  (6R)-5,10-methylene-5,6,7,8-tetrahydrofolate + NADP(+) = (6R)-5,10-methenyltetrahydrofolate + NADPH [RHEA:22812]
  (6R)-5,10-methenyltetrahydrofolate + H2O = (6R)-10-formyltetrahydrofolate + H(+) [RHEA:23700]
  Function: Catalyzes the oxidation of 5,10-methylenetetrahydrofolate to 5,10-methenyltetrahydrofolate and then the hydrolysis of 5,10-methenyltetrahydrofolate to 10-formyltetrahydrofolate.
  Evidence for the pathway: by sequence model
Member: Serine hydroxymethyltransferase, gene glyA (SPAB_00375), UniProt A9N1W0, EC 2.1.2.1
  (6R)-5,10-methylene-5,6,7,8-tetrahydrofolate + glycine + H2O = (6S)-5,6,7,8-tetrahydrofolate + L-serine [RHEA:15481]
  Cofactors: pyridoxal 5'-phosphate
  Location: Cytoplasm
  Function: Catalyzes the reversible interconversion of serine and glycine with tetrahydrofolate (THF) serving as the one-carbon carrier. This reaction serves as the major source of one-carbon groups required for the biosynthesis of purines, thymidylate, methionine, and other important biomolecules. Also exhibits THF-independent aldolase activity toward beta-hydroxyamino acids, producing glycine and aldehydes, via a retro-aldol mechanism.
  Evidence for the pathway: by sequence model

Pathway: tetrahydrofolate interconversion (one-carbon metabolism) in Salmonella paratyphi B (strain ATCC BAA-1250 / SPB7).
